Reaction: 1,2-Diacyl-sn-glycerol (1-(9Z)-octadecenoyl,2-(11Z)-octadecenoyl, 18:1(9Z)/18:1(11Z)) + 1-hexadecanoyl,2-(11Z)-octadecenoyl-sn-glycerol 3-phosphate = Triacylglycerol (18:1(9Z)/18:1(11Z)/18:1(11Z)) + 1-hexadecanoyl-sn-glycero-3-phosphate
Not balanced or not checked.

The same reaction in each source database:
- BiGG: 1-hexadecanoyl-sn-glycerol 3-phosphate + Triacylglycerol (18:1(9Z)/18:1(11Z)/18:1(11Z)) = 1,2-Diacyl-sn-glycerol (1-(9Z)-octadecenoyl,2-(11Z)-octadecenoyl, 18:1(9Z)/18:1(11Z)) + 1-hexadecanoyl,2-(11Z)-octadecenoyl-sn-glycerol 3-phosphate

Names: Phospholipid: diacylglycerol acyltransferase (18:1(11Z))

Source identifiers: BiGG PLDAGAT1819Z18111Z18111Z1
MetaNetX MNXR102948
